scrib (ZFIN:ZDB-GENE-030616-572)
GO-CAM causal activity model. Organism: Danio rerio.

Annotated activities:
- scrib acts causally upstream of or within vasculature development [PMID 23362312]
- scrib acts causally upstream of or within neural tube formation [PMID 21185191]
- scrib acts causally upstream of or within establishment of planar polarity [PMID 21693519]
- scrib acts causally upstream of or within anterior/posterior axon guidance [PMID 27955617]
- scrib acts causally upstream of or within neuron migration [PMID 15829519]
- scrib acts causally upstream of or within commissural neuron axon guidance [PMID 27955617]
- scrib acts causally upstream of or within convergent extension involved in gastrulation [PMID 23821037]
- scrib acts causally upstream of or within motor neuron migration [PMID 21693519]
- scrib acts causally upstream of or within establishment of mitotic spindle orientation [PMID 21185191]
- scrib has protein binding [PMID 18582857]
- scrib has protein heterodimerization activity; input nhsl1b [PMID 21693519]
Other statements:
- scrib (located in membrane) [PMID 15829519]